RHEA:70847: L-cysteine(out) + L-arginine(in) + Na(+)(out) = L-cysteine(in) + L-arginine(out) + Na(+)(in)

Participants:
- L-cysteine [L-cysteine zwitterion] (outside): CHEBI:35235; formula C3H7NO2S, charge 0; SMILES [NH3+][C@@H](CS)C(=O)[O-]
- L-arginine [L-argininium(1+)] (inside): CHEBI:32682; formula C6H15N4O2, charge 1; SMILES NC(=[NH2+])NCCC[C@H]([NH3+])C(=O)[O-]
- Na(+) [sodium(1+)] (outside): CHEBI:29101; formula Na, charge 1; SMILES [Na+]
- L-cysteine [L-cysteine zwitterion] (inside): CHEBI:35235; formula C3H7NO2S, charge 0; SMILES [NH3+][C@@H](CS)C(=O)[O-]
- L-arginine [L-argininium(1+)] (outside): CHEBI:32682; formula C6H15N4O2, charge 1; SMILES NC(=[NH2+])NCCC[C@H]([NH3+])C(=O)[O-]
- Na(+) [sodium(1+)] (inside): CHEBI:29101; formula Na, charge 1; SMILES [Na+]
Reaction SMILES (left to right): [NH3+][C@@H](CS)C(=O)[O-].NC(=[NH2+])NCCC[C@H]([NH3+])C(=O)[O-].[Na+]>>[NH3+][C@@H](CS)C(=O)[O-].NC(=[NH2+])NCCC[C@H]([NH3+])C(=O)[O-].[Na+]
Status: approved, transport across a membrane, chemically balanced.

Enzymes curated in Swiss-Prot (6 proteins, 6 organisms):
- Homo sapiens (Human): SLC7A6, Y+L amino acid transporter 2 (Q92536; experimental; PMID:10903140)
- Danio rerio (Zebrafish) (Brachydanio rerio): slc7a6, Y+L amino acid transporter 2 (Q59I64; by similarity)
- Mus musculus (Mouse): Slc7a6, Y+L amino acid transporter 2 (Q8BGK6; by similarity)
- Rattus norvegicus (Rat): Slc7a6, Y+L amino acid transporter 2 (D3ZMM8; by similarity)
- Xenopus laevis (African clawed frog): slc7a6, Y+L amino acid transporter 2 (A1L3M3; by similarity)
- Xenopus tropicalis (Western clawed frog) (Silurana tropicalis): slc7a6, Y+L amino acid transporter 2 (Q28I80; by similarity)

Literature: PMID:10903140
